Enzyme: NMT1
Organism: Homo sapiens
Modification: myristoylation
Protein name: Glycylpeptide N-tetradecanoyltransferase 1

Substrates and sites (the sources may list a subunit or partner of the modifying enzyme):
- CABP2: Gly2 [HPRD; PMID 10625670]
- NOS3: Gly2 [HPRD; PMID 7512951]